AMP biosynthesis via salvage pathway in Salmonella typhimurium (strain LT2 / SGSC1412 / ATCC 700720)

Class: Purine metabolism

Sub-pathway: AMP from ADP
Step 1 of 1: Adenylate kinase, gene adk (STM0488), UniProt P0A1V4, EC 2.7.4.3
  AMP + ATP = 2 ADP [RHEA:12973]
  Location: Cytoplasm
  Evidence for the pathway: by sequence model

Sub-pathway: AMP from adenine
Step 1 of 1: Adenine phosphoribosyltransferase, gene apt (STM0483), UniProt Q8ZRA2, EC 2.4.2.7
  AMP + diphosphate = 5-phospho-alpha-D-ribose 1-diphosphate + adenine [RHEA:16609]
  Location: Cytoplasm
  Evidence for the pathway: by sequence model
